INPP5E (Homo sapiens): relations recorded in PathBank
The pairs below are inferred automatically from reactions and complexes. Any citations are for those, not for the pair itself.

INPP5E catalyses a step that follows the step catalysed by PIK3CD [PMID 2174051, 7624799, 7713498, 8246984, 9113989, 10358929 and 3 more]; PIK3R1 [PMID 2174051, 7624799, 7713498, 8246984, 9113989, 10358929 and 4 more]; PIP4K2A [PMID 2538472, 9367159, 10764818]; PTEN [PMID 9593664, 10764818].
INPP5E catalyses a step that precedes the step catalysed by ERBB2; PIK3C2A [PMID 7624799, 7713498, 7721860, 7761412, 8246984, 8634694 and 12 more]; PIK3CD [PMID 7624799, 7713498, 7721860, 7761412, 8246984, 9113989 and 5 more]; PIK3R1 [PMID 7624799, 7713498, 7721860, 7761412, 8246984, 9113989 and 5 more]; SYNJ1.